Organism: Saccharomyces cerevisiae S288C
Source: CYC2008 curated catalogue

Subunits:
DIG1
DIG2
STE12

Method: Reconstituted Complex
References: PMID 10825185

Complex: Dig1p/Ste12p/Dig2p complex